Category: Synaptogyrins
Organism: Homo sapiens
Source: HGNC, mainclass

Members (4):
1. SYNGR1, SYNGR2, SYNGR3, SYNGR4